Reaction: H2O + Leucrose 6'-phosphate <-> alpha-D-Glucose 6-phosphate + D-Fructose (SABIO-RK)

Clostridium acetobutylicum: maltose-6'-phosphate glucosidase (EC 3.2.1.122), malH (Q97LM4). Source: Genes malh and pagl of Clostridium acetobutylicum ATCC 824 encode NAD+- and Mn2+-dependent phospho-alpha-glucosidase(s) (PMID 14570887).
  - H2O + Leucrose 6'-phosphate => alpha-D-Glucose 6-phosphate + D-Fructose; activated by 1,4-Dithiothreitol; cofactor Mn2+, NAD+; rate law Michaelis-Menten; recombinant; pH 7.5, 37 °C; Km(Leucrose 6'-phosphate) 0.00187 M, concentration(1,4-Dithiothreitol) 0.02 M, concentration(NAD+) 0.001 M, concentration(unknown compound) 0.05 to 0.15 mg/ml, Vmax 2e-06 mol s^-1 g^-1, concentration(Leucrose 6'-phosphate) 0.0002 to 0.003 M, concentration(Mn2+) 0.001 M
Klebsiella pneumoniae: maltose-6'-phosphate glucosidase (EC 3.2.1.122).
  - H2O + Leucrose 6'-phosphate => alpha-D-Glucose 6-phosphate + D-Fructose; recombinant; pH 7.5; concentration(NAD+) 0.001 M, concentration(unknown compound) 0.045 mg/ml, Km(Leucrose 6'-phosphate) 0.00563 ± 0.00124 M, concentration(Mn2+) 0.001 M, Vmax 1.417e-05 ± 2.167e-06 mol s^-1 g^-1, concentration(Leucrose 6'-phosphate) 0.0002 to 0.004 M